MNXR184346: reaction in the MetaNetX namespace

Reaction: 12alpha-hydroxy-3-oxochol-4-en-24-oyl-CoA + H2O = H(+) + 12alpha-hydroxy-3-oxochola-4-en-24-oate + CoA
Mass and charge balanced.
Compounds:
- 12alpha-hydroxy-3-oxochol-4-en-24-oyl-CoA (MNXM10104; chebi:140635), C45H66N7O19P3S, charge -4, SMILES C[C@H](CCC(=O)SCCNC(=O)CCNC(=O)[C@H](O)C(C)(C)COP(=O)([O-])OP(=O)([O-])OC[C@H]1O[C@@H](N2C=NC3=C2N=CN=C3N)[C@H](O)[C@@H]1OP(=O)([O-])[O-])[C@H]1CC[C@H]2[C@@H]3CCC4=CC(=O)CC[C@]4(C)[C@H]3C[C@H](O)[C@]12C
- H2O (WATER; mnx:WATER), H2O, charge 0, SMILES [H]O[H]
- H(+) (MNXM1; mnx:PROTON), H, charge 1, SMILES [H+]
- 12alpha-hydroxy-3-oxochola-4-en-24-oate (MNXM26720; chebi:193152), C24H35O4, charge -1, SMILES C[C@H](CCC(=O)[O-])[C@H]1CC[C@H]2[C@@H]3CCC4=CC(=O)CC[C@]4(C)[C@H]3C[C@H](O)[C@]12C
- CoA (MNXM727276; chebi:57287), C21H32N7O16P3S, charge -4, SMILES CC(C)(COP(=O)([O-])OP(=O)([O-])OC[C@H]1O[C@@H](N2C=NC3=C2N=CN=C3N)[C@H](O)[C@@H]1OP(=O)([O-])[O-])[C@@H](O)C(=O)NCCC(=O)NCCS

The same reaction in each source database:
- MetaCyc RXN-19430: 12alpha-hydroxy-3-oxochol-4-en-24-oyl-CoA + H2O => 12-alpha-hydroxy-3 oxochol-4-enoate + coenzyme A + H+
- ModelSEED rxn41976: H2O + 3-oxo-delta4-deoxycholyl-CoA = CoA + H+ + 12-alpha-hydroxy-3 oxochol-4-enoate
